putrescine aminotransferase (Alanine--glyoxylate aminotransferase 2 homolog 1, mitochondrial, AGT2, UniProt Q940M2)

Organism: Arabidopsis thaliana
EC: 2.6.1.44

Reactions catalysed:
Putrescine + Oxoglutaric acid => L-Glutamic acid + 4-Aminobutyraldehyde